Shp2 suppresses fat accumulation in white adipose tissue by activating Wnt/Beta-catenin signaling following vertical sleeve gastrectomy in obese rats with type-2 diabetes
Shp2 suppresses fat accumulation in white adipose tissue by activating Wnt/β-catenin signaling following vertical sleeve gastrectomy in obese rats with type-2 diabetes. Xiaoyang Qi, et al. Exp Ther Med. 2022 Apr;23(4):302. PMC8931631, F8

Schematic diagram of the cellular and molecular mechanisms of reduced fat accumulation in SG. (A) SG decreased leptin levels in ingWAT, which in turn upregulated Shp2. (B) Shp2 suppressed the adipogenic differentiation of ingWAT pre-adipocytes by activating the Wnt/β-catenin signaling pathway. Shp2, Src homology 2 domain-containing phosphatase 2; ingWAT, inguinal white adipose tissue.
